Pathway: FAD biosynthesis
Organism: Escherichia coli O6:H1 (strain CFT073 / ATCC 700928 / UPEC)

Class: Cofactor biosynthesis

Sub-pathway: FAD from FMN
Step 1 of 1: Bifunctional riboflavin kinase/FMN adenylyltransferase, gene ribF (c0029), UniProt P0AG41, EC 2.7.1.26, 2.7.7.2
  riboflavin + ATP = FMN + ADP + H(+) [RHEA:14357]
  FMN + ATP + H(+) = FAD + diphosphate [RHEA:17237]
  Evidence for the pathway: by similarity
